# CD36-KDR-PTPN6-THBS1 complex

Organism: Homo sapiens
Source: CORUM
Cell line: microvascular endothelial cells (MVEC), VEGF-treated
Purification: anti bait coimmunoprecipitation
Reference: PMID 23896411

CD36 is a receptor for TSP-1 and functions as a negative regulator of angiogenesis. Binding of TSP-1 (THBS1) to CD36 recruits SHP-1 (PTPN6) to CD36-VEGFR2 (KDR) complexes in microvascular endothelial cells. Formation of the complex plays a key role in CD36 anti-angiogenic signaling.

Subunits (4):
- CD36 (CD36 molecule (CD36 blood group)): Platelet glycoprotein 4
- KDR (kinase insert domain receptor): Vascular endothelial growth factor receptor 2
- PTPN6 (protein tyrosine phosphatase non-receptor type 6): Tyrosine-protein phosphatase non-receptor type 6
- THBS1 (thrombospondin 1): Thrombospondin-1

Synonyms: TSP1-SHP1-CD36-VEGFR2 complex
Functions: negative regulation of angiogenesis; regulation of cell migration; cellular response to vascular endothelial growth factor stimulus; vascular endothelial growth factor signaling pathway; vascular endothelial growth factor binding; vascular endothelial growth factor receptor signaling pathway; thrombospondin receptor activity
